uncharacterized protein
KEGG ortholog K09131

Functional classification
KEGG Orthology (KO) > Not Included in Pathway or Brite > Poorly characterized > Function unknown

Genes in model organisms
Homo sapiens (human): C15orf40
Mus musculus (house mouse): 3110040N11Rik
Drosophila melanogaster (fruit fly): CG14966
Caenorhabditis elegans (nematode): W01A8.2
Arabidopsis thaliana (thale cress): AT1G49170
Escherichia coli K-12 MG1655: yggU
Rattus norvegicus (rat): C1h15orf40-ps2, C1h15orf40
Danio rerio (zebrafish): zgc:193812
Oryza sativa japonica (Japanese rice): 4337470
Synechocystis sp. PCC 6803: ssr5011

Cross-references
COG: COG1872
